Complex: Slc18a1-Slc18a2-Th complex
Organism: Rattus norvegicus
Source: CORUM 5.0

Subunits:
- Slc18a1
- Th